Organism: Oryza sativa subsp. japonica (Rice)

Member: Asparagine synthetase [glutamine-hydrolyzing] 1, gene Os03g0291500, UniProt Q10MX3, EC 6.3.5.4
  L-aspartate + L-glutamine + ATP + H2O = L-asparagine + L-glutamate + AMP + diphosphate + H(+) [RHEA:12228]
  Function: Essential for nitrogen assimilation, distribution and remobilization within the plant via the phloem.

Sub-pathway: L-asparagine from L-aspartate (L-Gln route)
Step 1 of 1: Asparagine synthetase [glutamine-hydrolyzing] 2, gene Os06g0265000, UniProt Q43011, EC 6.3.5.4
  L-aspartate + L-glutamine + ATP + H2O = L-asparagine + L-glutamate + AMP + diphosphate + H(+) [RHEA:12228]

Pathway: L-asparagine biosynthesis (amino-acid biosynthesis) in Oryza sativa subsp. japonica (Rice).
